Dyrk1a (dual specificity tyrosine phosphorylation regulated kinase 1A)
Rattus norvegicus, PhosphoSitePlus kinase-substrate dataset

Notation: residue and position, then seven residues on each side, with modifiable residues in lower case

Substrates (6):
- Dnm1 (dynamin 1): S795 VPPARPGsRGPAPGP (in vitro)
- Dyrk1a (dual specificity tyrosine phosphorylation regulated kinase 1A): Y321 LGQRIyQyIQsRFYR in Pkinase (in vivo and in vitro); Y219 KHDTEMKyYIVHLKR in Pkinase (in vitro)
- Eif2b5 (eukaryotic translation initiation factor 2B subunit epsilon): S539 ELDsRAGsPQLDDIR (in vitro, human kinase)
- Srsf1 (serine and arginine rich splicing factor 1): S234 sPRRsRGsPRYsPRH (in vitro, human kinase); S238 sRGsPRYsPRHsRsR (in vitro, human kinase); S227 NSRsRsYsPRRsRGs (in vitro, human kinase)
- Wasl (WASP like actin nucleation promoting factor): T259 IyDFIEKtGGVEAVK (in vitro); T202 LtKADIGtPSNFQHI in PBD (in vitro); T196 KAKKKRLtKADIGtP (in vitro)
- Grin2a (glutamate ionotropic receptor NMDA type subunit 2A): S1048 NRTHSLKsPRYLPEE in NMDAR2_C (in vivo and in vitro, human kinase)
